A logical model

Compartments: extracellular; cytosol

Species
- EGFR_stimulus [extracellular]: symbol S_9; fixed. Refer an EGFR stimulus.
- DNA_damage [extracellular]: symbol S_26; fixed. Agents that damage DNA.
- TGFBR_stimulus [extracellular]: symbol S_30; fixed. TGFBR_stimulus refers to a stimulus known to cause TGFBR activation. PMID024250280
- FGFR3_stimulus [extracellular]: symbol S_32; fixed. Refer to an FGFR3 stimulus.
- Growth_Arrest [cytosol]: symbol S_1; initial 0; levels 0-1. Cell growth arrest
- AKT [cytosol]: symbol S_2; initial 0; levels 0-1. Name: Serine/threonine-protein kinase AKT family UNIPROT ID: P31749, P31751, Q9Y243 Gene Name: AKT1, AKT2, and AKT3 Gene ID: 207, 208, 10000
- PI3K [cytosol]: symbol S_3; initial 0; levels 0-1. Name: Phosphatidylinositol 4,5-bisphosphate 3-kinase catalytic subunit alpha isoform Gene Name: PIK3CA UNIPROT ID: P42336 Gene ID: 5290
- p38 [cytosol]: symbol S_4; initial 0; levels 0-1. Name: Mitogen-activated protein kinase 11, 12, 13, and 14 Gene Name: MAPK11, MAPK12, MAPK13, MAPK14 UNIPROT ID: Q15759, P53778, O15264, Q16539 Gene ID: 5600, 6300, 5603, 1432
- SPRY [cytosol]: symbol S_5; initial 0; levels 0-1. Name: Protein sprouty homolog 2 Gene Name: SPRY2 UNIPROT ID: O43597 Gene ID: 10253
- TAOK [cytosol]: symbol S_6; initial 0; levels 0-1. Name: Serine/threonine-protein kinase TAO1, TAO2, and TAO3 Gene Name: TAOK1, TAOK2, and TAOK3 UNIPROT ID: Q7L7X3, Q9UL54, Q9H2K8 Gene ID: 57551, 9344
- PDK1 [cytosol]: symbol S_7; initial 0; levels 0-1. Name: Pyruvate dehydrogenase kinase, isozyme 1 Gene Name: PDK1 UNIPROT ID: Q15118 Gene ID: 5163
- PKC [cytosol]: symbol S_8; initial 0; levels 0-1. Name: Protein kinase C alpha, beta, and gamma Gene Name: PRKCA, PRKCB, PRKCG UNIPROT ID: P17252, P05771, P05129 Gene ID: 5578, 5579, 5582
- SOS [cytosol]: symbol S_10; initial 0; levels 0-1. Name: Son of sevenless homolog 1 and 2 Gene Name: SOS1, SOS2 UNIPROT ID: Q07889, Q07890 Gene ID: 6654, 6655
- PPP2CA [cytosol]: symbol S_11; initial 0; levels 0-1. Name: Protein phosphatase 2 catalytic subunit alpha Gene Name: PPP2CA UNIPROT ID: P67775 Gene ID: 5515
- PTEN [cytosol]: symbol S_12; initial 0; levels 0-1. Name: Phosphatase and tensin homolog Gene Name: PTEN UNIPROT ID: P60484 Gene ID: 5728
- MSK [cytosol]: symbol S_13; initial 0; levels 0-1. Name: Ribosomal protein S6 kinase alpha 4 and 5 Gene Name: RPS6KA4, RPS6KA5 UNIPROT ID: O75676, O75582 Gene ID: 8986, 9252
- BCL2 [cytosol]: symbol S_14; initial 0; levels 0-1. Name: Apoptosis regulator Bcl-2 Gene Name: BCL2 UNIPROT ID: P10415 Gene ID: 596
- DUSP1 [cytosol]: symbol S_15; initial 0; levels 0-1. Name: Dual specificity protein phosphatase 1 Gene Name: DUSP1 UNIPROT ID: P28562 Gene ID: 1843
- GAB1 [cytosol]: symbol S_16; initial 0; levels 0-1. Name: GRB2-associated-binding protein 1 Gene Name: GAB1 UNIPROT ID: Q13480 Gene ID: 2549
- ATF2 [cytosol]: symbol S_17; initial 0; levels 0-1. Name: Cyclic AMP-dependent transcription factor ATF-2 Gene Name: ATF2 UNIPROT ID: P15336 Gene ID: 1386
- ATM [cytosol]: symbol S_18; initial 0; levels 0-1. Name: Serine-protein kinase ATM Gene Name: ATM UNIPROT ID: Q13315 Gene ID: 472
- AP1 [cytosol]: symbol S_19; initial 0; levels 0-1. Gene ID: 3725/2353/1386 UNIPROT ID: P05412/P01100/ P15336 Gene Name: JUN/FOS/ATF2 Name: Activator protein 1 AP1 is a heterodimer of either JUN and FOS or ATF2
- JUN [cytosol]: symbol S_20; initial 0; levels 0-1. Name: Proto-oncogene c-Jun Gene Name: JUN UNIPROT ID: P05412 Gene ID: 3725
- GADD45 [cytosol]: symbol S_21; initial 0; levels 0-1. Name: Growth arrest and DNA damage-inducible protein GADD45 alpha, beta, and gamma Gene Name: GADD45A, GADD45B, GADD45G UNIPROT ID: P24522, O75293, O95257 Gene ID: 1647, 4616, 10912
- FRS2 [cytosol]: symbol S_22; initial 0; levels 0-1. Name: Fibroblast growth factor receptor substrate 2 Gene Name: FRS2 UNIPROT ID: Q8WU20 Gene ID: 10818
- RSK [cytosol]: symbol S_23; initial 0; levels 0-1. Name: Ribosomal protein S6 kinase alpha-1, 2, 3, and 6 Gene Name: RPS6KA1, RPS6KA2, RPS6KA3, RPS6KA6 UNIPROT ID: Q15418, Q15349, P51812, Q9UK32 Gene ID: 6195, 6196, 6197, 27330
- MAP3K1_3 [cytosol]: symbol S_24; initial 0; levels 0-1. Name: Mitogen-activated protein kinase kinase kinase 1, 2, and 3 Gene Name: MAP3K1, MAP3K2, MAP3K3 UNIPROT ID: Q13233, Q9Y2U5, Q99759 Gene ID: 4214, 10746, 4215
- ERK [cytosol]: symbol S_25; initial 0; levels 0-1. Name: Mitogen-activated protein kinases 1 and 3 Gene Name: MAPK1, MAPK3 UNIPROT ID: P28482, P27361 Gene ID: 5594, 5595
- EGFR [cytosol]: symbol S_27; initial 0; levels 0-1. Name: Epidermal growth factor receptor Gene Name: EGFR UNIPROT ID: P00533 Gene ID: 1956
- p53 [cytosol]: symbol S_28; initial 0; levels 0-1. Name: Cellular tumor antigen p53 Gene Name: TP53 UNIPROT ID: P04637 Gene ID: 7157
- FOXO3 [cytosol]: symbol S_29; initial 0; levels 0-1. Name: Forkhead box protein O3 Gene Name: FOXO3 UNIPROT ID: O43524 Gene ID: 2309
- SMAD [cytosol]: symbol S_31; initial 0; levels 0-1. Name: Mothers against decapentaplegic homolog 2, 3, and 4 Gene Name: SMAD2, SMAD3, SMAD4 UNIPROT ID: Q15796, P84022, Q13485 Gene ID: 4087, 4088, 4089
- p14 [cytosol]: symbol S_33; initial 0; levels 0-1. Name: Cyclin-dependent kinase inhibitor 2A Gene Name: CDKN2A UNIPROT ID: P42771 Gene ID: 1029
- MYC [cytosol]: symbol S_34; initial 0; levels 0-1. Name: V-myc avian myelocytomatosis viral oncogene homolog Gene Name: MYC UNIPROT ID: P01109 Gene ID: 420332
- GRB2 [cytosol]: symbol S_35; initial 0; levels 0-1. Name: Growth factor receptor-bound protein 2 Gene Name: GRB2 UNIPROT ID: P62993 Gene ID: 2885
- FGFR3 [cytosol]: symbol S_36; initial 0; levels 0-1. Name: Fibroblast growth factor receptor 3 Gene Name: FGFR3 UNIPROT ID: P22607 Gene ID: 2261
- p70 [cytosol]: symbol S_37; initial 0; levels 0-1. Name: Ribosomal protein S6 kinase beta 1 and 2 Gene Name: RPS6KB1 and RPS6KB2 UNIPROT ID: P23443, Q9UBS0 Gene ID: 6198, 6199
- FOS [cytosol]: symbol S_38; initial 0; levels 0-1. Name: Proto-oncogene c-Fos Gene Name: FOS UNIPROT ID: P01100 Gene ID: 2353
- Proliferation [cytosol]: symbol S_39; initial 0; levels 0-1. Cell proliferation (increase in cell numbers)
- TGFBR [cytosol]: symbol S_40; initial 0; levels 0-1. Name: Transforming growth factor beta receptor 1, 2, and 3 Gene Name: TGFBR1, TGFBR2, TGFBR3 UNIPROT ID: P36897, P37173, Q03167 Gene ID: 7046, 7048, 7049
- PLCG [cytosol]: symbol S_41; initial 0; levels 0-1. Name: Phospholipase C, gamma 1 and 2 Gene Name: PLCG1, PLCG2 UNIPROT ID: P19174, P16885 Gene ID: 5335, 5336
- ELK1 [cytosol]: symbol S_42; initial 0; levels 0-1. Name: ETS domain-containing protein Elk-1 Gene Name: ELK1 UNIPROT ID: P19419 Gene ID: 2002
- MTK1 [cytosol]: symbol S_43; initial 0; levels 0-1. Name: Mitogen-activated protein kinase kinase kinase 4 Gene Name: MAP3K4 UNIPROT ID: Q9Y6R4 Gene ID: 4216
- JNK [cytosol]: symbol S_44; initial 0; levels 0-1. Name: Mitogen-activated protein kinase 8, 9, and 10 Gene Name: MAPK8, MAPK9, MAPK10 UNIPROT ID: P45983, P45984, P53779 Gene ID: 5599, 5601, 5602
- MDM2 [cytosol]: symbol S_45; initial 0; levels 0-1. Name: E3 ubiquitin-protein ligase Mdm2 Gene Name: MDM2 UNIPROT ID: Q00987 Gene ID: 4193
- RAF [cytosol]: symbol S_46; initial 0; levels 0-1. Name: V-raf-1 murine leukemia viral oncogene homolog 1, Serine/threonine-protein kinase B-raf, and Serine/threonine-protein kinase A-Raf Gene ID: RAF1, BRAF, ARAF UNIPROT ID: P04049, P15056, P10398 Gene ID: 5894, 673, 369
- CREB [cytosol]: symbol S_47; initial 0; levels 0-1. Name: Cyclic AMP-responsive element-binding protein 1 Gene Name: CREB1 UNIPROT ID: P16220 Gene ID: 1385
- MAX [cytosol]: symbol S_48; initial 0; levels 0-1. Name: Myc-associated factor X Gene Name: MAX UNIPROT ID: P61244 Gene ID: 4149
- Apoptosis [cytosol]: symbol S_49; initial 0; levels 0-1. Programmed cell death
- MEK1_2 [cytosol]: symbol S_50; initial 0; levels 0-1. Name: Mitogen-activated protein kinase kinase 1 and 2 Gene Name: MAP2K1, MAP2K2 UNIPROT ID: Q02750, P36507 Gene ID: 5604, 5605
- p21 [cytosol]: symbol S_51; initial 0; levels 0-1. Name: Cyclin-dependent kinase inhibitor 1A Gene Name: CDKN1A UNIPROT ID: P38936 Gene ID: 1026
- TAK1 [cytosol]: symbol S_52; initial 0; levels 0-1. Name: Mitogen-activated protein kinase kinase kinase 7 Gene Name: MAP3K7 UNIPROT ID: O43318 Gene ID: 6885
- RAS [cytosol]: symbol S_53; initial 0; levels 0-1. Name: GTPase HRas, GTPase KRas, and GTPase NRas Gene Name: HRAS, KRAS, NRAS UNIPROT ID: P01112, P01116, P01111 Gene ID: 3265, 3845, 4893

Logical rules
- Growth_Arrest [cytosol]: level 1 if S_51 = 1; otherwise 0
   inputs: p21 [cytosol] (activates)
   p21 activates Growth_Arrest.
- AKT [cytosol]: level 1 if S_7 = 1 and not (S_12 = 1); otherwise 0
   inputs: PDK1 [cytosol] (activates), PTEN [cytosol] (inhibits)
   AKT is activated by PDK1 and inhibited by PTEN, which expresses dominance over PDK1. PMID012040186 PMID010869359 PMID011850850 PMID011882383 PMID015567848 PMID012217521
- PI3K [cytosol]: level 1 if S_53 = 1 and S_10 = 1 or S_16 = 1; otherwise 0
   inputs: GAB1 [cytosol] (activates), RAS [cytosol] (activates), SOS [cytosol] (activates)
   GAB1 or RAS and SOS activate PI3K.
- p38 [cytosol]: level 1 if S_6 = 1 and S_24 = 1 or S_43 = 1 and not (S_15 = 1) or S_24 = 1 and S_43 = 1 or S_24 = 1 and not (S_15 = 1) or S_6 = 1 and not (S_15 = 1) or S_6 = 1 and S_43 = 1 or S_52 = 1 and S_43 = 1 or S_52 = 1 and S_6 = 1 or S_52 = 1 and S_24 = 1 or S_52 = 1 and not (S_15 = 1); otherwise 0
   inputs: TAOK [cytosol] (activates), DUSP1 [cytosol] (inhibits), MAP3K1_3 [cytosol] (activates), MTK1 [cytosol] (activates), TAK1 [cytosol] (activates)
   MAP3K1_3 and MTK1 activate p38. MAP3K1_3 activate p38, when DUSP1 is inactive. MTK1 activates p38, when DUSP1 is inactive. TAK1 adn MTK1 activate p38. TAK1 and MAP3K1_3 activate p38. TAK1 and TAOK activate p38. TAK1 activates p38, when DUSP1 is inactive. TAOK and MAP3K1_3 activate p38. TAOK and MTK1 activate p38. TAOK activates p38, when DUSP1 is inactive.
- SPRY [cytosol]: level 1 if S_25 = 1; otherwise 0
   inputs: ERK [cytosol] (activates)
   ERK activates SPRY.
- TAOK [cytosol]: level 1 if S_18 = 1; otherwise 0
   inputs: ATM [cytosol] (activates)
   ATM activates TAOK.
- PDK1 [cytosol]: level 1 if S_3 = 1; otherwise 0
   inputs: PI3K [cytosol] (activates)
   PI3k activate PDK1.
- PKC [cytosol]: level 1 if S_41 = 1; otherwise 0
   inputs: PLCG [cytosol] (activates)
   PLCG activates PKC.
- SOS [cytosol]: level 1 if S_35 = 1 and not (S_23 = 1); otherwise 0
   inputs: RSK [cytosol] (inhibits), GRB2 [cytosol] (activates)
   GRB2 and NOT RSK activates SOS.
- PPP2CA [cytosol]: level 1 if S_4 = 1; otherwise 0
   inputs: p38 [cytosol] (activates)
   p38 activates PPP2CA.
- PTEN [cytosol]: level 1 if S_28 = 1; otherwise 0
   inputs: p53 [cytosol] (activates)
   p53 activates PTEN.
- MSK [cytosol]: level 1 if S_4 = 1 or S_25 = 1; otherwise 0
   inputs: ERK [cytosol] (activates), p38 [cytosol] (activates)
   ERK or p38 activate MSK.
- BCL2 [cytosol]: level 1 if S_47 = 1 and S_2 = 1; otherwise 0
   inputs: AKT [cytosol] (activates), CREB [cytosol] (activates)
   CREB activates BCL2 in the presence of AKT. PMID019815709 PMID012040186
- DUSP1 [cytosol]: level 1 if S_47 = 1; otherwise 0
   inputs: CREB [cytosol] (activates)
   CREB positively regulates DUSP1. PMID019815709 PMID019436832
- GAB1 [cytosol]: level 1 if S_35 = 1 or S_3 = 1; otherwise 0
   inputs: GRB2 [cytosol] (activates), PI3K [cytosol] (activates)
   GRB2 or PI3K activate GAB1.
- ATF2 [cytosol]: level 1 if S_4 = 1 or S_44 = 1; otherwise 0
   inputs: JNK [cytosol] (activates), p38 [cytosol] (activates)
   JNK and p38 are positive regulators of ATF2. PMID011274345
- ATM [cytosol]: level 1 if S_26 = 1; otherwise 0
   inputs: DNA_damage [extracellular] (activates)
   DNA_damage activates ATM. PMID018235226 PMID015140942 PMID018855897
- AP1 [cytosol]: level 1 if S_20 = 1 and (S_17 = 1 or S_38 = 1); otherwise 0
   inputs: ATF2 [cytosol] (activates), JUN [cytosol] (activates), FOS [cytosol] (activates)
   JUN activates AP1 in the presence of either ATF2 or FOS. PMID018039929 PMID011274345
- JUN [cytosol]: level 1 if S_44 = 1; otherwise 0
   inputs: JNK [cytosol] (activates)
   JNK activates JUN.
- GADD45 [cytosol]: level 1 if S_31 = 1 or S_28 = 1; otherwise 0
   inputs: SMAD [cytosol] (activates), p53 [cytosol] (activates)
   SMAD or p53 activate GADD45.
- FRS2 [cytosol]: level 1 if S_36 = 1 and not (S_5 = 1 or S_35 = 1); otherwise 0
   inputs: SPRY [cytosol] (inhibits), GRB2 [cytosol] (inhibits), FGFR3 [cytosol] (activates)
   FGFR3 and not GRB2 and not SPRY activate FRS2.
- RSK [cytosol]: level 1 if S_25 = 1; otherwise 0
   inputs: ERK [cytosol] (activates)
   ERK activates RSK.
- MAP3K1_3 [cytosol]: level 1 if S_53 = 1; otherwise 0
   inputs: RAS [cytosol] (activates)
   RAS activates MAP3K1_3.
- ERK [cytosol]: level 1 if S_50 = 1; otherwise 0
   inputs: MEK1_2 [cytosol] (activates)
   MEK1_2 activates ERK. PMID011940578 PMID011431469 PMID015187187 PMID010601235 PMID016393692 PMID015239952 PMID012792650 PMID017496910 PMID015173823
- EGFR [cytosol]: level 1 if S_9 = 1 and not (S_35 = 1 or S_8 = 1) or S_5 = 1 and not (S_35 = 1 or S_8 = 1); otherwise 0
   inputs: EGFR_stimulus [extracellular] (activates), PKC [cytosol] (inhibits), SPRY [cytosol] (activates), GRB2 [cytosol] (inhibits)
   EGFR is activated by SPRY and EGFR_stimulus. PKC and GRB2 negatively regulate EGFR and express dominance over SPRY and EGRF_stimulus. PMID06321473 PMID017496910 PMID015567848 PMID015173823 PMID02472219
- p53 [cytosol]: level 1 if S_18 = 1 and not (S_45 = 1) or S_4 = 1 and not (S_45 = 1) or S_18 = 1 and S_4 = 1; otherwise 0
   inputs: MDM2 [cytosol] (inhibits), ATM [cytosol] (activates), p38 [cytosol] (activates)
   ATM and p38 activate p53. ATM activates p53, when MDM2 is inactive. p38 activates p53, when MDM2 is inactive.
- FOXO3 [cytosol]: level 1 if S_44 = 1 and not (S_2 = 1); otherwise 0
   inputs: JNK [cytosol] (activates), AKT [cytosol] (inhibits)
   FOXO3 is activated by JNK and downregulated by AKT, which expresses dominance over JNK. PMID020028971 PMID012040186 PMID020978166
- SMAD [cytosol]: level 1 if S_40 = 1; otherwise 0
   inputs: TGFBR [cytosol] (activates)
   TGFBR activates SMAD.
- p14 [cytosol]: level 1 if S_34 = 1; otherwise 0
   inputs: MYC [cytosol] (activates)
   MYC activates p14.
- MYC [cytosol]: level 1 if S_13 = 1 and S_48 = 1 or S_13 = 1 and S_2 = 1; otherwise 0
   inputs: MSK [cytosol] (activates), MAX [cytosol] (activates), AKT [cytosol] (activates)
   MSK and MAX activate MYC. MSK and AKT activate MYC.
- GRB2 [cytosol]: level 1 if S_40 = 1 or S_27 = 1 or S_22 = 1; otherwise 0
   inputs: EGFR [cytosol] (activates), FRS2 [cytosol] (activates), TGFBR [cytosol] (activates)
   EGFR, FRS2 or TGFBR activate GRB2.
- FGFR3 [cytosol]: level 1 if S_32 = 1 and not (S_35 = 1 or S_8 = 1); otherwise 0
   inputs: PKC [cytosol] (inhibits), FGFR3_stimulus [extracellular] (activates), GRB2 [cytosol] (inhibits)
   FGFR3_stimulus activates FGFR3. GRB2 and PKC are negative regulators of FGFR3 which express dominance over FGFR3_stimulus. PMID08622701 PMID011447289 PMID011997436 PMID015567848 PMID01656221 PMID09694798 PMID014699054
- p70 [cytosol]: level 1 if S_7 = 1 and S_25 = 1; otherwise 0
   inputs: ERK [cytosol] (activates), PDK1 [cytosol] (activates)
   PDK1 and ERK activate p70.
- FOS [cytosol]: level 1 if S_25 = 1 and S_23 = 1 and (S_47 = 1 or S_42 = 1); otherwise 0
   inputs: ERK [cytosol] (activates), RSK [cytosol] (activates), CREB [cytosol] (activates), ELK1 [cytosol] (activates)
   ERK upregulates FOS in the presence of RSK and either CREB or ELK1. PMID016393692 PMID011274345 PMID019815709
- Proliferation [cytosol]: level 1 if S_37 = 1 and S_34 = 1 and not (S_51 = 1); otherwise 0
   inputs: MYC [cytosol] (activates), p21 [cytosol] (inhibits), p70 [cytosol] (activates)
   p70 and MYC and not p21 activate proliferation.
- TGFBR [cytosol]: level 1 if S_30 = 1; otherwise 0
   inputs: TGFBR_stimulus [extracellular] (activates)
   TGFBR_stimulus activates TGFBR.
- PLCG [cytosol]: level 1 if S_27 = 1 or S_36 = 1; otherwise 0
   inputs: EGFR [cytosol] (activates), FGFR3 [cytosol] (activates)
   EGFR or FGFR3 activate PLCG.
- ELK1 [cytosol]: level 1 if S_44 = 1 or S_25 = 1 or S_4 = 1; otherwise 0
   inputs: JNK [cytosol] (activates), ERK [cytosol] (activates), p38 [cytosol] (activates)
   ERK, JNK, and p38 are all activators of ELK1. PMID011274345 PMID020506250 PMID016393692
- MTK1 [cytosol]: level 1 if S_21 = 1; otherwise 0
   inputs: GADD45 [cytosol] (activates)
   GADD 45 activate MTK1.
- JNK [cytosol]: level 1 if S_52 = 1 and S_6 = 1 or S_52 = 1 and S_43 = 1 or S_52 = 1 and S_24 = 1 or S_43 = 1 and not (S_15 = 1) or S_6 = 1 and not (S_15 = 1) or S_24 = 1 and not (S_15 = 1) or S_6 = 1 and S_43 = 1 or S_24 = 1 and S_43 = 1 or S_52 = 1 and not (S_15 = 1) or S_6 = 1 and S_24 = 1; otherwise 0
   inputs: TAOK [cytosol] (activates), DUSP1 [cytosol] (inhibits), MAP3K1_3 [cytosol] (activates), MTK1 [cytosol] (activates), TAK1 [cytosol] (activates)
   MAP3K1_3 activates JNK, when DUSP1 is inactive. MAP3K1_3 adn MTK1 activate JNK. MTK1 activates JNK, when DUSP1 is inactive. TAK1 and MTK1 activate JNK. TAK1 and MAP3K1_3 activate JNK. TAK1 activates JNK, when DUSP1 is inactive. TAK1 and TAOK activate JNK. TAOK and MTK1 activate JNK. TAOK and MAP3K1_3 activate JNK. TAOK activates JNK, when DUSP1 is inactive.
- MDM2 [cytosol]: level 1 if S_28 = 1 and not (S_33 = 1) or S_2 = 1 and not (S_33 = 1); otherwise 0
   inputs: p53 [cytosol] (activates), p14 [cytosol] (inhibits), AKT [cytosol] (activates)
   AKT or p53 and not p14 activate MDM2.
- RAF [cytosol]: level 1 if S_8 = 1 and not (S_25 = 1 or S_2 = 1) or S_53 = 1 and not (S_25 = 1 or S_2 = 1); otherwise 0
   inputs: PKC [cytosol] (activates), ERK [cytosol] (inhibits), AKT [cytosol] (inhibits), RAS [cytosol] (activates)
   PKC or RAS and not AKT or not ERK activate RAF.
- CREB [cytosol]: level 1 if S_13 = 1; otherwise 0
   inputs: MSK [cytosol] (activates)
   CREB is activated by MSK. PMID019815709 PMID015187187
- MAX [cytosol]: level 1 if S_4 = 1; otherwise 0
   inputs: p38 [cytosol] (activates)
   p38 activates MAX.
- Apoptosis [cytosol]: level 1 if S_29 = 1 and S_28 = 1 and not (S_14 = 1 or S_25 = 1); otherwise 0
   inputs: BCL2 [cytosol] (inhibits), ERK [cytosol] (inhibits), p53 [cytosol] (activates), FOXO3 [cytosol] (activates)
   FOXO3 activates Apoptosis in the presence of p53. ERK and BCL2 are negative regulators of Apoptosis which express dominance over FOXO3. PMID020978166 PMID019641508 PMID012040186 PMID012792650
- MEK1_2 [cytosol]: level 1 if S_24 = 1 and not (S_19 = 1 or S_11 = 1) or S_46 = 1 and not (S_19 = 1 or S_11 = 1); otherwise 0
   inputs: PPP2CA [cytosol] (inhibits), AP1 [cytosol] (inhibits), MAP3K1_3 [cytosol] (activates), RAF [cytosol] (activates)
   MAP3K1_3 or RAF and not AP1 or not PPP2CA activate MEK1_2.
- p21 [cytosol]: level 1 if S_28 = 1 and not (S_2 = 1); otherwise 0
   inputs: AKT [cytosol] (inhibits), p53 [cytosol] (activates)
   p53 and not AKT activate p21.
- TAK1 [cytosol]: level 1 if S_40 = 1; otherwise 0
   inputs: TGFBR [cytosol] (activates)
   TGFBR activates TAK1.
- RAS [cytosol]: level 1 if S_10 = 1 or S_41 = 1; otherwise 0
   inputs: PLCG [cytosol] (activates), SOS [cytosol] (activates)
   PLCG or SOS activate RAS.

This is MAPK Cancer Cell Fate Network (SBML model, repository farinasm/boolevard).

Publication: PMID 24250280

The Mitogen-Activated Protein Kinase (MAPK) network consists of tightly interconnected signalling pathways involved in diverse cellular processes, such as cell cycle, survival, apoptosis and differentiation. Although several studies reported the involvement of these signalling cascades in cancer deregulations, the precise mechanisms underlying their influence on the balance between cell proliferation and cell death (cell fate decision) in pathological circumstances remain elusive. Based on an extensive analysis of published data, we have built a comprehensive and generic reaction map for the MAPK signalling network, using CellDesigner software. In order to explore the MAPK responses to different stimuli and better understand their contributions to cell fate decision, we have considered the most crucial components and interactions and encoded them into a logical model, using the software GINsim. Our logical model analysis particularly focuses on urinary bladder cancer, where MAPK network deregulations have often been associated with specific phenotypes. To cope with the combinatorial explosion of the number of states, we have applied novel algorithms for model reduction and for the compression of state transition graphs, both implemented into the software GINsim. The results of systematic simulations for different signal combinations and network perturbations were found globally coherent with published data. In silico experiments further enabled us to delineate the roles of specific components, cross-talks and regulatory feedbacks in cell fate decision. Finally, tentative proliferative or anti-proliferative mechanisms can be connected with established bladder cancer deregulations, namely Epidermal Growth Factor Receptor (EGFR) over-expression and Fibroblast Growth Factor Receptor 3 (FGFR3) activating mutations.